multiple organisms: enzymatic reactions outside pathways, EC 2.3 (part 2 of 3)

Source: MetaCyc

Reactions (part 2 of 3):
- an L-arginyl-[tRNAArg] + a protein => a tRNAArg + an N-terminal arginyl-[protein] (EC 2.3.2.8; ARGINYLTRANSFERASE-RXN)
   enzyme: arginyl-tRNA--protein transferase [Homo sapiens], encoded by ATE1 (O95260); located in cytoplasm, nucleus
- an 8-methyl-3-oxodecanoyl-[acp] + glycerone phosphate => 2-oxo-3-(phosphooxy)propyl 8-methyl-3-oxodecanoate + a soluble [acyl-carrier protein] (EC 2.3.1.277; RXN1UA-66)
   enzyme: 2-oxo-3-(phosphooxy)propyl 3-oxoalkanoate synthase [Streptomyces coelicolor], encoded by scbA (SCO6266)
- a myristoyl-[acp] + sn-glycerol 3-phosphate => 1-myristoyl-sn-glycerol 3-phosphate + a soluble [acyl-carrier protein] (EC 2.3.1.15; RXN-17017)
   enzyme: acyl-acp:sn-glycerol-3-phosphate 1-O-acyltransferase (glycerol-3-phosphate acyltransferase) [Escherichia coli], encoded by plsB (b4041); located in inner membrane (sensu Gram-negative Bacteria)
- sucrose-2-(2-methyl)butyryl-4-(2-methyl)butyryl-3-(6-methyl)heptanoate + 2-methylbutanoyl-CoA => sucrose-2-(2-methyl)butyryl-4-(2-methyl)butyryl-3-(6-methyl)heptanoyl-6-(2-methyl)butyrate + coenzyme A (EC 2.3.1.-; RXN18C3-114)
   enzyme: sucrose-2-(2-methyl)butyryl-4-(2-methyl)butyryl-3-(6-methyl)heptanoyl-6-(2-methyl)butyryltransferase, gene not recorded (protein sucrose triacyl 6-O-acyltransferase)
   enzyme: enzyme [Petunia axillaris], encoded by ASAT4
- S-adenosyl-L-methionine + a 3-oxooctanoyl-[acp] <=> a soluble [acyl-carrier protein] + S-methyl-5'-thioadenosine + AAI-1 + H+ (EC 2.3.1.184; RXN-10020)
   enzyme: Acyl-homoserine-lactone synthase [Agrobacterium tumefaciens], encoded by traI (Atu6042)
- 2-methylbutanoyl-CoA + an [apo BCAA dehydrogenase E2 protein] N6-dihydrolipoyl-L-lysine <=> an [apo BCAA dehydrogenase E2 protein] N6-S-[2-methylbutanoyl]dihydrolipoyl-L-lysine + coenzyme A (EC 2.3.1.168; MBCOA-DHLIPOAMIDE-RXN)
   enzyme: dihydrolipoyllysine-residue (2-methylbutanoyl)transferase [Homo sapiens], encoded by DLD (P09622); located in mitochondrial lumen
   enzyme: dihydrolipoyllysine-residue (2-methylbutanoyl)transferase [Homo sapiens], encoded by BCKDHB (P21953), BCKDHA (P12694), DBT (P11182)
   enzyme: dihydrolipoyllysine-residue (2-methylbutanoyl)transferase [Bacillus subtilis], encoded by bfmBAB (BSU24040), bfmBAA (BSU24050), bfmBB (BSU24030), pdhD (BSU14610)
- an ultra-long-chain di-unsaturated fattyl acyl-[acp] + a malonyl-[acp] + H+ => an ultra-long-chain di-unsaturated 3-oxo-fatty-acyl-[acp] + a soluble [acyl-carrier protein] + CO2 (EC 2.3.1.294; RXN-19847)
   enzyme: 3-oxoacyl-[acyl-carrier-protein] synthase 2 [Mycobacterium tuberculosis], encoded by kasB (Rv2246)
- benzoyl-CoA + holothin => benzoyl-holothin + coenzyme A (EC 2.3.1.-; RXN-16661)
   enzyme: holothin N-benzoyltransferase [Saccharothrix algeriensis], encoded by actA (V5V0R8)
- an L-phenylalanyl-[tRNAPhe] + an N-terminal arginyl-[protein] => L-phenylalanyl-L-arginyl-[protein] + a tRNAPhe + H+ (EC 2.3.2.6; RXN-17847)
   enzyme: phenylalanyl-tRNA—protein transferase [Escherichia coli], encoded by aat (b0885); located in cytosol
- octanoyl-CoA + (2-aminobenzoyl)acetate + H+ => 2-heptyl-4-quinolone + coenzyme A + CO2 + H2O (EC 2.3.1.230; RXN-17711)
   enzyme: 2-heptyl-4(1H)-quinolone synthase [Pseudomonas aeruginosa], encoded by pqsC (PA0998) + pqsB (PA0997); inhibited by 2-aminoacetophenone (competitive)
- octanoyl-CoA + 2-(hydroxylamino)benzoylacetate + H+ => 2-n-heptyl-4-hydroxyquinoline-N-oxide + coenzyme A + CO2 + H2O (EC 2.3.1.230; RXN-17715)
   enzyme: 2-n-heptyl-4-hydroxyquinoline-N-oxide synthase [Pseudomonas aeruginosa], encoded by pqsC (PA0998) + pqsB (PA0997)
- a 2-[(2R,5R,6R)-2-hydroxy-5,6-dimethyl-4-methylideneoxan-2-yl]acetyl-[PedI polyketide synthase] + 4 malonyl-[PedD acyl-carrier protein] + a holo [PedF polyketide synthase] + 2 S-adenosyl-L-methionine + 4 NADPH + ATP + glycine + 5 H+ => a (3S)-3-hydroxy-4-[(4R,6S)-4-hydroxy-6-({2-[(2R,5R,6R)-2-hydroxy-5,6-dimethyl-4-methylideneoxan-2-yl]acetamido}methyl)-3,3-dimethyloxan-2-yl]butanoyl-[PedF polyketide synthase] + a holo [PedI polyketide synthase] + 4 holo [PedD acyl-carrier protein] + 4 CO2 + 2 S-adenosyl-L-homocysteine + H2O + 4 NADP+ + AMP + diphosphate (EC 2.3.1.M81; RXN-20497)
   enzyme: PedF non-ribosomal peptide synthase/polyketide synthase [symbiont bacterium of Paederus fuscipes], encoded by pedF (Q6VT95)
- (E)-4-coumaroyl-CoA + feruloylacetyl-CoA + H2O => demethoxycurcumin + 2 coenzyme A + CO2 (EC 2.3.1.219; RXN-11225)
   enzyme: demethoxycurcumin synthase [Curcuma longa], encoded by CURS3 (C6L7V9)
- 4-nitrobenzoyl-CoA + 6 (S)-methylmalonyl-CoA + malonyl-CoA + 6 NADPH + 13 H+ => demethyldeoxyspectinabilin + 7 CO2 + 8 coenzyme A + 6 NADP+ + 5 H2O (EC 2.3.1.290; RXN-20242)
   enzyme: spectinabilin polyketide synthase [Streptomyces orinoci], encoded by norA (B4ER92) + norA' (B4ER95) + norB (B4ER96) + norC (B4ER97)
- an [E1 ubiquitin-activating enzyme]-S-ubiquitinyl-L-cysteine + a [protein]-L-lysine <=> an [E1 ubiquitin-activating enzyme]-L-cysteine + a [protein]-N6-monoubiquitinyl-L-lysine + H+ (EC 2.3.2.24; RXN-16302)
   enzyme: (E3-independent) E2 ubiquitin-conjugating enzyme [Homo sapiens], encoded by UBE2O (Q9C0C9)
- acetyl-CoA + 3 malonyl-CoA + 1,4,5,10,13-pentahydroxy-Δ2,3-protoilludene + 3 H+ => melledonol + 3 CO2 + 4 coenzyme A + H2O (EC 2.3.1.-; RXN-18833)
   enzyme: orsellinate:protoilludene transferase [Armillaria mellea], encoded by armB (I3ZNU9)
- cyclohexane-1-carbonyl-CoA + de(cyclohexane-1-carbonyl)-thiazinotrienomycin E => thiazinotrienomycin E + coenzyme A + H+ (EC 2.3.1.dp; RXN-20427)
   enzyme: thiazinotrienomycin E synthase [Streptomyces sp. XZQH13], encoded by astF1 (A0A023J9D7)
- 3-amino-4-hydroxybenzoate + acetyl-CoA => 3-acetylamino-4-hydroxybenzoate + coenzyme A (EC 2.3.1.5; RXN-13870)
   enzyme: 3-acetylamino-4-hydroxybenzoate synthase [Streptomyces griseus], encoded by natA (A2V7M5); located in cytosol
- feruloyl-CoA + feruloylacetyl-CoA + H2O => curcumin + 2 coenzyme A + CO2 (EC 2.3.1.217; RXN-11226)
   enzyme: curcumin synthase [Curcuma longa], encoded by CURS2 (C6L7V8), CURS1 (C0SVZ6), CURS3 (C6L7V9)
- a [protein]-N6-acetyl-L-lysine + NAD+ + H2O => a [protein]-L-lysine + 2''-O-acetyl-ADP-ribose + nicotinamide (EC 2.3.1.286; RXN0-7078)
   enzyme: protein-lysine deacetylase [Escherichia coli], encoded by cobB (b1120); located in cytosol
- anthraniloyl-CoA + malonyl-CoA + H+ => (2-aminobenzoyl)acetyl-CoA + CO2 + coenzyme A (EC 2.3.1.262; RXN-17710)
   enzyme: anthraniloyl-CoA malonyltransferase [Pseudomonas aeruginosa], encoded by pqsD (PA0999)
- a very-long-chain fatty acyl-CoA + a sphingoid base => a very-long-chain ceramide + coenzyme A + H+ (EC 2.3.1.297; RXN-20364)
   enzyme: very-long-chain ceramide synthase [Homo sapiens], encoded by CERS2 (Q96G23); located in nuclear membrane, endoplasmic reticulum membrane, endoplasmic reticulum, nucleus
   enzyme: very-long-chain ceramide synthase [Homo sapiens], encoded by CERS3 (Q8IU89); located in nuclear membrane, endoplasmic reticulum, nucleus
- 3-oxo-(5Z)-dodecenoyl-CoA + coenzyme A => (3Z)-dec-3-enoyl-CoA + acetyl-CoA (EC 2.3.1.16; RXN-17799)
   enzyme: 3-ketoacyl-CoA thiolase [Escherichia coli], encoded by fadA (b3845); inhibited by tris, N-ethylmaleimide, iodoacetamide; located in cytosol
   enzyme: acetyl-CoA C-acyltransferase [Escherichia coli], encoded by fadI (b2342); located in cytosol
- a palmitoyl-[(hydroxy)phthioceranic acid synthase] + 8 (S)-methylmalonyl-CoA + 16 NADPH + 24 H+ => a C40-phthioceranyl-[(hydroxy)phthioceranic acid synthase] + 8 coenzyme A + 8 CO2 + 16 NADP+ + 8 H2O (EC 2.3.1.287; RXN-17321)
   enzyme: C40-phthioceranyl-CoA synthase [Mycobacterium tuberculosis], encoded by msl2 (Rv3825c)
- (E)-4-coumaroyl-CoA + 4-coumaroylacetyl-CoA + H2O => bisdemethoxycurcumin + 2 coenzyme A + CO2 (EC 2.3.1.219; RXN-11223)
   enzyme: bisdemethoxycurcumin syntase [Curcuma longa], encoded by CURS3 (C6L7V9)
- sucrose-2-(2-methyl)butyryl-4-(2-methyl)butyryl-3-(5-methyl)hexanoate + isobutanoyl-CoA => sucrose-2-(2-methyl)butyryl-4-(2-methyl)butyryl-3-(4-methyl)hexanoyl-6-isobutyrate + coenzyme A (EC 2.3.1.-; RXN18C3-111)
   enzyme: sucrose-2-(2-methyl)butyryl-4-(2-methyl)butyryl-3-(5-methyl)hexanoyl-6-isobutyryltransferase, gene not recorded (protein sucrose triacyl 6-O-acyltransferase)
   enzyme: enzyme [Petunia axillaris], encoded by ASAT4
- hexadecanedioyl-CoA + sn-glycerol 3-phosphate <=> coenzyme A + sn-2-C16:0-DCA-LPA (EC 2.3.1.198; RXN-13735)
   enzyme: sn-2-glycerol-3-phosphate C16:0-DCA-CoA acyl transferase [Arabidopsis thaliana], encoded by AT3G11430 (At3g11430)
- acetoin + coenzyme A + NAD+ => acetaldehyde + acetyl-CoA + NADH + H+ (EC 2.3.1.190; RXN-9718)
   enzyme: acetoin dehydrogenase [Pelobacter carbinolicus], encoded by acoB (Q3A7P0) + acoA (Q3A7P1) + acoC (Q3A7N9) + acoL (Q3A7N7); cofactors: thiamine diphosphate
- linoleoyl-CoA + cholesterol => cholesteryl linoleate + coenzyme A (EC 2.3.1.26; RXN-20223)
   enzyme: linoleoyl-CoA:cholesterol O-acyltransferase [Homo sapiens], encoded by SOAT1 (P35610); located in endoplasmic reticulum membrane, endoplasmic reticulum
- pelargonidin-3,5-di-O-β-D-glucoside + (E)-caffeoyl-CoA <=> pelargonidin-3,5-diglucoside-5-O-caffeoylglucoside + coenzyme A (EC 2.3.1.153; RXN-7842)
   enzyme: caffeoyl-CoA:pelargonidin-3,5-diglucoside 5-O-glucoside-6-O-hydroxycinnamoyltransferase, gene not recorded (protein anthocyanin 5-(6'''-hydroxycinnamoyltransferase))
   enzyme: anthocyanin 5-(6'''-hydroxycinnamoyltransferase) [Gentiana triflora], encoded by pGAT4; located in cytosol
- an (S-diacyl-sn-glyceryl)-L-cysteinyl-[apolipoprotein] + an L-1-phosphatidylethanolamine => an N-acyl-(S-diacyl-sn-glyceryl)-L-cysteinyl-[lipoprotein] + a 2-acyl-1-lyso-phosphatidylethanolamine + H+ (EC 2.3.1.269; RXN-19774)
   enzyme: apolipoprotein N-acyltransferase [Escherichia coli], encoded by lnt (b0657); located in periplasm (sensu Gram-negative Bacteria), inner membrane (sensu Gram-negative Bacteria)
- acetyl-CoA + 3 malonyl-CoA + 1,4,5-trihydroxy-Δ2,3-protoilludene + 3 H+ => melleolide F + 4 coenzyme A + 3 CO2 + H2O (EC 2.3.1.-; RXN-18834)
   enzyme: orsellinate synthase/transferase [Armillaria mellea], encoded by armB (I3ZNU9)
- benzoyl-CoA + pyrrothine => benzoyl-pyrrothine + coenzyme A (EC 2.3.1.-; RXN-16658)
   enzyme: pyrrothine N-benzoyltransferase [Saccharothrix algeriensis], encoded by actA (V5V0R8)
- L-methionine + acetyl-CoA => N-acetyl-L-methionine + coenzyme A + H+ (EC 2.3.1.1; RXN0-6948)
   enzyme: L-amino acid N-acyltransferase [Escherichia coli], encoded by mnaT (b1448); located in cytosol
- an acyl-[acyl-carrier protein] + a 2-acyl-sn-glycerol 3-phosphate => a 1,2-diacyl-sn-glycerol 3-phosphate + a soluble [acyl-carrier protein] (EC 2.3.1.-; RXN-16075)
   enzyme: 1-acylglycerol-3-phosphate O-acyltransferase, gene not recorded
- feruloyl-CoA + 4-coumaroylacetyl-CoA + H2O => demethoxycurcumin + 2 coenzyme A + CO2 (EC 2.3.1.217; RXN-11224)
   enzyme: demethoxycurcumin synthase [Curcuma longa], encoded by CURS2 (C6L7V8), CURS1 (C0SVZ6), CURS3 (C6L7V9)
- 4-nitrobenzoyl-CoA + malonyl-CoA + 4 (S)-methylmalonyl-CoA + 4 NADPH + 9 H+ => demethylluteothin + 5 CO2 + 6 coenzyme A + 4 NADP+ + 3 H2O (EC 2.3.1.289; RXN-20241)
   enzyme: aureothin polyketide synthase [Streptomyces thioluteus], encoded by aurA (Q70KH8) + aurB (Q70KH5) + aurC (Q70KH4)
- phenylacetyl-CoA + isopenicillin N + H2O => coenzyme A + penicillin G + L-2-aminoadipate + H+ (EC 2.3.1.164; 2.3.1.164-RXN)
   enzyme: isopenicillin N acyltransferase, gene not recorded (protein acyl coenzyme A: isopenicillin N acyltransferase β subunit + acyl coenzyme A: isopenicillin N acyltransferase α subunit); activated by dithioerythritol, coenzyme A; inhibited by Pb2+, N-ethylmaleimide, p-chloromercuribenzoate, Zn2+
   enzyme: isopenicillin N acyltransferase [Emericella nidulans], encoded by penDE (AN2623)
   enzyme: isopenicillin-N N-acyltransferase [Penicillium chrysogenum], encoded by penDE
- hexanoyl-CoA + 3 malonyl-CoA + 3 H+ => 3,5,7-trioxododecanoyl-CoA + 3 coenzyme A + 3 CO2 (EC 2.3.1.206; RXN-7852)
   enzyme: 3,5,7-trioxododecanoyl-CoA synthase [Cannabis sativa], encoded by OLS
- cinnamoyl-CoA + 2 malonyl-CoA + 2 H+ => (E)-4-hydroxy-6-(styryl)pyran-2-one + 2 CO2 + 3 coenzyme A (EC 2.3.1.M86; RXN-20964)
   enzyme: (E)-4-hydroxy-6-(styryl)pyran-2-one synthase, gene not recorded (protein styrylpyrone synthase 1 subunit)
   enzyme: enzyme [Piper methysticum], encoded by SPS1
- 3 malonyl-CoA + cinnamoyl-CoA + 3 H+ => pinocembrin chalcone + 4 coenzyme A + 3 CO2 (EC 2.3.1.-; RXN-7645)
   enzyme: pinocembrin chalcone synthase, gene not recorded (protein PDCHSX subunit); inhibited by pinosylvin (noncompetitive), (2S)-pinocembrin (noncompetitive)
   enzyme: pinocembrin chalcone synthase, gene not recorded (protein SbCHS2 subunit)
   enzyme: chalcone synthase [Pinus sylvestris], encoded by PSCHS (P30079)
   enzyme: enzyme [Sorghum bicolor], encoded by SbCHS2
   enzyme: enzyme [Pinus densiflora], encoded by PDCHSX
- acetyl-CoA + an aliphatic α,ω-diamine => Aliphatic-N-Acetyl-Diamines + coenzyme A + H+ (EC 2.3.1.57; DIAMACTRANS-RXN)
   enzyme: diamine N-acetyltransferase [Escherichia coli], encoded by speG (b1584); located in cytosol
- palmitoyl-CoA + a sphingoid base => an N-(palmitoyl)-sphingoid base + coenzyme A + H+ (EC 2.3.1.291; RXN-20393)
   enzyme: sphingoid base N-palmitoyltransferase [Arabidopsis thaliana], encoded by LOH2 (At3g19260)
   enzyme: C16-ceramide synthase [Homo sapiens], encoded by CERS5 (Q8N5B7); inhibited by fumonisin B1; located in nuclear membrane, endoplasmic reticulum membrane, endoplasmic reticulum, nucleus
- 22-hydroxy-docosanoyl-CoA + sn-glycerol 3-phosphate <=> coenzyme A + 2-ω-hydroxy-C22:0-LPA (EC 2.3.1.198; RXN-13803)
   enzyme: sn-2-glycerol-3-phosphate ω-OH-C22:0-CoA acyl transferase [Arabidopsis thaliana], encoded by AT3G11430 (At3g11430)
- 30-hydroxytriacontanoyl-CoA + phytosphingosine => N-(30-hydroxytriacontanoyl)-phytosphingosine + coenzyme A + H+ (EC 2.3.1.298; RXN-20360)
   enzyme: N-(30-hydroxytriacontanoyl)-phytosphingosine synthase [Homo sapiens], encoded by CERS3 (Q8IU89); located in nuclear membrane, endoplasmic reticulum, nucleus
- a 1-palmitoyl-2-acyl-sn-glycero-3-phosphocholine + α-D-Kdo-(2→4)-α-D-Kdo-(2→6)-lipid A (E. coli) => a 2-acyl-sn-glycero-3-phosphocholine + hepta-acylated Kdo2 lipid A (E. coli) (EC 2.3.1.251; RXN-20918)
   enzyme: Lipid A palmitoyltransferase [Escherichia coli], encoded by pagP (b0622); located in outer membrane (sensu Gram-negative Bacteria)
- sucrose-2-(2-methyl)butyryl-4-(2-methyl)butyryl-3-(4-methyl)pentanoate + isobutanoyl-CoA => sucrose-2-(2-methyl)butyryl-4-(2-methyl)butyryl-3-(4-methyl)pentanoyl-6-isobutyrate + coenzyme A (EC 2.3.1.-; RXN18C3-109)
   enzyme: sucrose-2-(2-methyl)butyryl-4-(2-methyl)butyryl-3-(4-methyl)pentanoyl-6-isobutyryltransferase, gene not recorded (protein sucrose triacyl 6-O-acyltransferase)
   enzyme: enzyme [Petunia axillaris], encoded by ASAT4
- 7 H+ + 8 malonyl-CoA => octoketide + 8 coenzyme A + 8 CO2 + H2O (EC 2.3.1.-; RXN-10734)
   enzyme: octoketide synthase [Aloe arborescens], encoded by PKS4 (C4NF90)
   enzyme: type III polyketide synthase [Aloe arborescens], encoded by PKS5 (C4NF91)
   enzyme: octaketide synthase [Aloe arborescens], encoded by OKS (Q3L7F5)
- acetyl-CoA + 5 malonyl-CoA + 2 NADPH + 6 H+ + oxygen => hexaketide pyrone + 5 CO2 + 6 coenzyme A + 3 H2O + 2 NADP+ (EC 2.3.1.-; RXN-10794)
   enzyme: hexaketide pyrone synthase [Plumbago indica], encoded by PKS (A1IHK4)
- a linoleate-containing triacyl-sn-glycerol + N-(30-hydroxytriacontanoyl)-sphingosine => ceramide E(C30:0)OS(C18:1) + a diacyl-sn-glycerol (EC 2.3.1.296; RXN-20357)
   enzyme: triglyceride:N-(30-hydroxytriacontanoyl)-sphingosine linoleoyltransferase [Homo sapiens], encoded by PNPLA1 (Q8N8W4); located in membrane
- a long-chain fatty acyl-CoA + a sterol => a long-chain 3-hydroxysterol ester + coenzyme A (EC 2.3.1.26; RXN-20233)
   enzyme: acyl-CoA:sterol acyltransferase [Saccharomyces cerevisiae], encoded by ARE1 (YCR048W); inhibited by CI 976, terbinafine, dup 128
   enzyme: acyl-CoA:sterol O-acyltransferase [Homo sapiens], encoded by SOAT1 (P35610), SOAT2 (O75908); located in endoplasmic reticulum membrane, endoplasmic reticulum
   enzyme: acyl-CoA:sterol acyltransferase [Saccharomyces cerevisiae], encoded by ARE2 (YNR019W); inhibited by dup 128, CI 976, terbinafine
- acetyl-CoA + L-carnitine <=> O-acetyl-L-carnitine + coenzyme A (EC 2.3.1.7; CARNITINE-O-ACETYLTRANSFERASE-RXN)
   enzyme: carnitine O-acetyltransferase [Rattus norvegicus], encoded by Crat (Q704S8); inhibited by iodoacetate, p-chloromercuriphenylsulfonate; located in peroxisome, mitochondrion
   enzyme: carnitine O-acetyltransferase [Homo sapiens], encoded by CRAT (P43155); located in endoplasmic reticulum, mitochondrion, peroxisome
- acetyl-CoA + propane-1,3-diamine => N-(3-aminopropyl)acetamide + coenzyme A + H+ (EC 2.3.1.57; RXN-19536)
   enzyme: propane-1,3-diamine N-acetyltransferase [Arabidopsis thaliana], encoded by NATA1 (At2g39030)
- an L-phenylalanyl-[tRNAPhe] + an L-tyrosyl-[tRNATyr] <=> cyclo(L-phenylalanyl-L-tyrosyl) + a tRNATyr + a tRNAPhe + 2 H+ (EC 2.3.2.21; RXN-15418)
   enzyme: cyclo(L-tyrosyl-L-phenylalanyl) synthase [Mycobacterium tuberculosis], encoded by Rv2275
- (2-aminoethyl)phosphonate + acetyl-CoA => (2-acetamidoethyl)phosphonate + coenzyme A + 2 H+ (EC 2.3.1.280; RXN-17962)
   enzyme: (2-aminoethyl)phosphonate N-acetyltransferase [Escherichia coli], encoded by phnO (b4093); located in cytosol
- acetyl-CoA + an N-terminal-L-methionyl-L-threonyl-[protein] => an N-terminal Nα-acetyl-L-methionyl-L-threonyl-[protein] + coenzyme A + H+ (EC 2.3.1.258; RXN-17871)
   enzyme: N-terminal L-methionine Nα-acetyltransferase [Homo sapiens], encoded by NAA50 (Q9GZZ1)
- a 1-palmitoyl-2-acyl-phosphatidylethanolamine + core oligosaccharide-lipid A (E. coli K-12 core type) (no GlcNAc) => a hepta-acylated core oligosaccharide lipid A (E. coli K-12 type) + a 2-acyl-1-lyso-phosphatidylethanolamine (EC 2.3.1.251; RXN-20914)
   enzyme: Lipid A palmitoyltransferase [Escherichia coli], encoded by pagP (b0622); located in outer membrane (sensu Gram-negative Bacteria)
- lignoceroyl-CoA + sphinganine => N-(tetracosanoyl)-sphinganine + coenzyme A + H+ (EC 2.3.1.297; RXN-20371)
   enzyme: C24 dihydroceramide synthase [Homo sapiens], encoded by CERS2 (Q96G23); located in nuclear membrane, endoplasmic reticulum membrane, endoplasmic reticulum, nucleus
- a stearoyl-[acp] + malonyl-CoA + a reduced unknown electron carrier + H+ => 1-nonadecene + 2 CO2 + a soluble [acyl-carrier protein] + coenzyme A + an oxidized unknown electron carrier (EC 2.3.1.-; RXN-13261)
   enzyme: enzyme [Synechococcus sp. PCC 7002], encoded by ols (B1XKC6)
- a palmitoyl-[acp] + malonyl-CoA + a reduced unknown electron carrier + H+ => 1-heptadecene + 2 CO2 + a soluble [acyl-carrier protein] + coenzyme A + an oxidized unknown electron carrier (EC 2.3.1.-; RXN-13258)
   enzyme: enzyme [Synechococcus sp. PCC 7002], encoded by ols (B1XKC6)
- an acyl-CoA + sn-glycerol 3-phosphate => coenzyme A + a 2-acyl-sn-glycerol 3-phosphate (EC 2.3.1.198; RXN-13112)
   enzyme: glycerol-3-phosphate 2-O-acyltransferase, gene not recorded (protein glycerol-3-phosphate acyltransferase)
   enzyme: glycerol-3-phosphate 2-O-acyltransferase [Arabidopsis thaliana], encoded by GPAT8 (At4g00400/At4g00410), GPAT2
- (E)-caffeoyl-CoA + 2 malonyl-CoA + H+ => hispidin + 2 CO2 + 3 coenzyme A (EC 2.3.1.M47; RXN-19128)
   enzyme: hispidin synthase, gene not recorded (protein styrylpyrone synthase 3)
- an 11-cis retinol-[cellular-retinol-binding-protein] + a phosphatidylcholine => a cellular-retinol-binding protein + an 11-cis-retinyl ester + a 2-acyl-sn-glycero-3-phosphocholine (EC 2.3.1.135; RXN-12563)
   enzyme: lecithin:11-cis retinol acyltransferase [Homo sapiens], encoded by LRAT (O95237)
- a cytidine34 in [elongator tRNAmet] + ATP + acetyl-CoA + H2O => an N4-acetylcytidine34 in [elongator tRNAmet] + ADP + phosphate + coenzyme A + H+ (EC 2.3.1.193; RXN0-5418)
   enzyme: tRNAMet cytidine acetyltransferase [Escherichia coli], encoded by tmcA (b2474); located in cytosol
- an acyl-CoA + a 1-O-(alk-1-enyl)-sn-glycero-3-phosphoethanolamine => a plasmenylethanolamine + coenzyme A (EC 2.3.1.121; 2.3.1.121-RXN)
   enzyme: 1-alkenylglycerophosphoethanolamine O-acyltransferase [Homo sapiens], encoded by LPCAT4 (Q643R3); located in endoplasmic reticulum lumen
- acetyl-CoA + an N-terminal-L-methionyl-L-valyl-[protein] => an N-terminal Nα-acetyl-L-methionyl-L-valyl-[protein] + coenzyme A + H+ (EC 2.3.1.258; RXN-17868)
   enzyme: N-terminal L-methionine Nα-acetyltransferase [Homo sapiens], encoded by NAA50 (Q9GZZ1)
- propanoyl-CoA + H2O + glyoxylate => (2R,3S)-3-methylmalate + coenzyme A + H+ (EC 2.3.3.-; RXN-18333)
   enzyme: β-3-methylmalate synthase [Homo sapiens], encoded by CLYBL (Q8N0X4); cofactors: Mg2+
- malonyl-CoA + (6Z,9Z,12Z,15Z,18Z)-tetracosapentaenoyl-CoA + H+ => (8Z,11Z,14Z,17Z,20Z)-3-oxohexacosapentaenoyl-CoA + CO2 + coenzyme A (EC 2.3.1.199; RXN-20384)
   enzyme: 3-oxohexacosapentaenoyl-CoA synthase [Homo sapiens], encoded by ELOVL4 (Q9GZR5); located in endoplasmic reticulum, membrane
